A compound

Properties:
- Formula: C98H192O16
- Exact mass: 1625.421
- Mol weight: 1626.5635

Classification:
- Lipids > GL  Glycerolipids > GL02 Diradylglycerols > GL0206 Di-glycerol tetraether glycans

Name of this compound: Gentiobiosyl-caldarchaeol
KEGG compound C13874
Also called: Glcbeta1-6Glcbeta-caldarchaeol

Cross-references:
- PubChem: 854119
- ChEBI: 34773
- 3DMET: B05661
- NIKKAJI: J2.787.064C
